# uroporphyrinogen-III synthase
KEGG ortholog K01719
Symbol: hemD, UROS
EC: 4.2.1.75

Reactions catalysed:
  Hydroxymethylbilane <=> Uroporphyrinogen III + H2O (R03165)

Pathways:
  Porphyrin metabolism (map00860)
  Metabolic pathways (map01100)
  Biosynthesis of secondary metabolites (map01110)
  Microbial metabolism in diverse environments (map01120)
  Biosynthesis of cofactors (map01240)

Modules:
  Heme biosynthesis, plants and bacteria, glutamate => heme (M00121)
  Siroheme biosynthesis, glutamyl-tRNA => siroheme (M00846)
  Heme biosynthesis, animals and fungi, glycine => heme (M00868)
  Heme biosynthesis, bacteria, glutamyl-tRNA => coproporphyrin III => heme (M00926)

Diseases:
  Erythropoietic porphyria (H00201)
  Porphyria (H01763)

Functional classification:
  Enzymes > 4. Lyases > 4.2  Carbon-oxygen lyases > 4.2.1  Hydro-lyases > 4.2.1.75  uroporphyrinogen-III synthase

Genes in model organisms:
  Homo sapiens (human): UROS
  Mus musculus (house mouse): Uros
  Drosophila melanogaster (fruit fly): Uros1, Uros2
  Saccharomyces cerevisiae (budding yeast): HEM4
  Arabidopsis thaliana (thale cress): HEMD
  Escherichia coli K-12 MG1655: hemD
  Bacillus subtilis subsp. subtilis 168: hemD
  Rattus norvegicus (rat): Uros
  Danio rerio (zebrafish): uros
  Schizosaccharomyces pombe (fission yeast): hem4
  Oryza sativa japonica (Japanese rice): HEMD
  Mycobacterium tuberculosis H37Rv: Rv0260c
  Pseudomonas aeruginosa PAO1: hemD

Cross-references:
  COG: COG1587
  GO: 0004852

References:
  Tsai SF et al. Human uroporphyrinogen III synthase: molecular cloning, nucleotide sequence, and expression of a full-length cDNA. Proc Natl Acad Sci U S A 85:7049-53 (1988) PMID:3174619
  Jordan PM et al. Nucleotide sequence of hemD, the second gene in the hem operon of Escherichia coli K-12. Nucleic Acids Res 15:10583 (1987) PMID:3320969
